MNXR146639: UDP-N-acetyl-D-glucosamine pyrophosphohydrolase (periplasm)

Reaction: UDP-N-acetyl-alpha-D-glucosamine (MNXM1104529) + H2O (WATER) = UMP (MNXM1104823) + 2 H(+) (MNXM1) + N-acetyl-D-mannosamine 1-phosphate (MNXM729920)
Mass and charge balanced.
Compounds:
- UDP-N-acetyl-alpha-D-glucosamine (MNXM1104529; chebi:57705), C17H25N3O17P2, charge -2, SMILES CC(=O)N[C@H]1[C@@H](OP(=O)([O-])OP(=O)([O-])OC[C@H]2O[C@@H](N3C=CC(=O)NC3=O)[C@H](O)[C@@H]2O)O[C@H](CO)[C@@H](O)[C@@H]1O
- H2O (WATER; mnx:WATER), H2O, charge 0, SMILES [H]O[H]
- UMP (MNXM1104823; chebi:57865), C9H11N2O9P, charge -2, SMILES O=C1C=CN([C@@H]2O[C@H](COP(=O)([O-])[O-])[C@@H](O)[C@H]2O)C(=O)N1
- H(+) (MNXM1; mnx:PROTON), H, charge 1, SMILES [H+]
- N-acetyl-D-mannosamine 1-phosphate (MNXM729920; metacycM:N-ACETYLD-D-MANNOSAMINE-1P), C8H14NO9P, charge -2, SMILES CC(=O)N[C@@H]1C(OP(=O)([O-])[O-])O[C@H](CO)[C@@H](O)[C@@H]1O
EC numbers: 3.6.1.45 (UDP-sugar diphosphatase)

The same reaction in each source database:
- ModelSEED rxn09341 (UDP-N-acetyl-D-glucosamine pyrophosphohydrolase (periplasm); UACGAMPpp; UDP-N-acetyl-D-glucosamine pyrophosphohydrolase): H2O + UDP-N-acetylglucosamine = 2 H+ + UMP + N-Acetyl-D-glucosamine1-phosphate
